Reaction class: C2b-C2b:*-*:C1b+C2c-C1b+C2c; C2c-C2c:*-*:C1a+C1b+C2b-C1a+C1b+C2b; O1a-O2b:*-P1b:C1b-C1b
KEGG reaction class RC02169 (atom-type changes at the reaction centre, the different atoms and the matched atoms)

Substrate-product pairs
- Geranyl diphosphate / Nerol

Reactions
- Geranyl diphosphate <=> Nerol (R08393)
